# dihydroflavonol,2-oxoglutarate:oxygen oxidoreductase
KEGG reaction R08082

## Equation
Pinobanksin + 2-Oxoglutarate + Oxygen <=> Galangin + Succinate + CO2 + H2O

## Compounds
H2O (C00001, H2O)
Oxygen (C00007, O2)
CO2 (C00011, CO2)
2-Oxoglutarate (C00026, C5H6O5)
Succinate (C00042, C4H6O4)
Pinobanksin (C09826, C15H12O5)
Galangin (C10044, C15H10O5)

## Substrate-product pairs
Pinobanksin / Galangin (RC00657)

## Pathways
Flavonoid biosynthesis (map00941)

## Enzymes
flavonol synthase (EC 1.14.20.6)

## Orthologs
flavonol synthase (FLS, K05278): Arabidopsis FLS1, FLS6, FLS2, FLS3, FLS4, FLS5
